# uncharacterized protein
KEGG ortholog K07092

Functional classification:
- KEGG Orthology (KO) > Not Included in Pathway or Brite > Poorly characterized > Function unknown

Genes in model organisms:
- Pseudomonas aeruginosa PAO1: PA4795

Cross-references:
- COG: COG2044
